# C1b-C4a:*-*:O1a+R-O4a+R
KEGG reaction class RC00050 (atom-type changes at the reaction centre, the different atoms and the matched atoms)

Substrate-product pairs
- Aldehyde / Primary alcohol

Reactions
- Primary alcohol + 2 Oxidized azurin <=> Aldehyde + 2 Reduced azurin + 2 H+ (R09480)
- Primary alcohol + Acceptor <=> Aldehyde + Reduced acceptor (R00639)
- Primary alcohol + NAD+ <=> Aldehyde + NADH + H+ (R00623)
- Primary alcohol + NADP+ <=> Aldehyde + NADPH + H+ (R00625)
- Primary alcohol + Oxygen <=> Aldehyde + Hydrogen peroxide (R00637)
- Primary alcohol + 2 Ferricytochrome cL <=> Aldehyde + 2 Ferrocytochrome cL + 2 H+ (R10713)

Pathways
- Fatty acid degradation (rn00071)

Orthologs
- alcohol dehydrogenase [EC:1.1.1.1] (K00001)
- S-(hydroxymethyl)glutathione dehydrogenase / alcohol dehydrogenase [EC:1.1.1.284 1.1.1.1] (K00121)
- acetaldehyde dehydrogenase / alcohol dehydrogenase [EC:1.2.1.10 1.1.1.1] (K04072)
- alcohol dehydrogenase 1/7 [EC:1.1.1.1] (K13951)
- alcohol dehydrogenase 6 [EC:1.1.1.1] (K13952)
- alcohol dehydrogenase, propanol-preferring [EC:1.1.1.1] (K13953)
- alcohol dehydrogenase [EC:1.1.1.1] (K13954)
- alcohol dehydrogenase 4 [EC:1.1.1.1] (K13980)
- methanol dehydrogenase (cytochrome c) subunit 1 [EC:1.1.2.7] (K14028)
- methanol dehydrogenase (cytochrome c) subunit 2 [EC:1.1.2.7] (K14029)
- alcohol dehydrogenase class-P [EC:1.1.1.1] (K18857)
